Diphenoxylate
KEGG compound C07872

[Properties]
- Formula: C30H32N2O2
- Exact mass: 452.2464
- Mol weight: 452.59

[Comment]
- Same as: D07861

[Cross-references]
- CAS: 915-30-0
- PubChem: 10074
- ChEBI: 4639
- NIKKAJI: J7.167F
